# ADCY7
Organism: Homo sapiens
Identifier: P51828
Protein name: Adenylate cyclase type 7

Regulation collected from pathway and interaction resources:
1. GNAS (Neuroendocrine secretory protein 55) activates ADCY7 [ACSN, CellTalkDB, EMBRACE, Fantom5, KEGG-MEDICUS, STRING, Wang, iTALK; PMID 21406690, 9228084, 32196115]
2. GNAS (Protein ALEX) activates ADCY7 [ACSN, CellTalkDB, EMBRACE, Fantom5, KEGG-MEDICUS, STRING, Wang, iTALK; PMID 21406690, 9228084, 32196115]
3. GNAS (Guanine nucleotide-binding protein G(s) subunit alpha isoforms short) activates ADCY7 [ACSN, CellTalkDB, EMBRACE, Fantom5, KEGG-MEDICUS, STRING, Wang, iTALK; PMID 21406690, 9228084, 32196115]
4. GNAS (Guanine nucleotide-binding protein G(s) subunit alpha isoforms XLas) activates ADCY7 [ACSN, CellTalkDB, EMBRACE, Fantom5, KEGG-MEDICUS, STRING, Wang, iTALK; PMID 21406690, 9228084, 32196115]
5. PRKCD (Protein kinase C delta type) activates ADCY7 [HPRD, PhosphoPoint, SIGNOR, SPIKE; PMID 12454008, 17185372]
6. GNAI2 (Guanine nucleotide-binding protein G(i) subunit alpha-2) inhibits ADCY7 [CellTalkDB, EMBRACE, Fantom5, KEGG-MEDICUS, STRING, Wang, iTALK; PMID 32196115]
7. PRKCE (Protein kinase C epsilon type) activates ADCY7 [SPIKE, Wang; PMID 17185372]
8. Signalling regulators without a cited paper, each activates ADCY7: EDN1, EDNRA, GNAL [Wang]
9. Signalling regulators without a cited paper, each inhibits ADCY7: GNAI1, GNAI3, GNAO1 [KEGG-MEDICUS, Wang]; GNAZ [Wang]
10. FOXP3 (Forkhead box protein P3) regulates transcription of ADCY7 [HTRIdb; PMID 20554955]

Intercellular roles and location: cell surface, cell surface enzyme, intracellular, transmembrane